A biochemical reaction

Equation
2-Hydroxy-2,4-pentadienoate + Acetate <=> 2-Hydroxy-6-keto-2,4-heptadienoate + H2O

Compounds
H2O (C00001, H2O)
Acetate (C00033, C2H4O2)
2-Hydroxy-2,4-pentadienoate (C00596, C5H6O3)
2-Hydroxy-6-keto-2,4-heptadienoate (C06210, C7H8O4)

Substrate-product pairs
2-Hydroxy-2,4-pentadienoate / 2-Hydroxy-6-keto-2,4-heptadienoate (RC00753)
Acetate / 2-Hydroxy-6-keto-2,4-heptadienoate (RC01277)

Pathways
Xylene degradation (map00622)
Metabolic pathways (map01100)
Microbial metabolism in diverse environments (map01120)
Degradation of aromatic compounds (map01220)

This reaction is 2-hydroxy-6-oxohepta-2,4-dienoate acetylhydrolase.
KEGG reaction R05138

Enzymes
2-hydroxy-6-oxohepta-2,4-dienoate hydrolase (EC 3.7.1.25)

Orthologs
2-hydroxy-6-oxohepta-2,4-dienoate hydrolase (todF, K10702)
